EC 2.7.1.119: hygromycin-B 7''-O-kinase

Reaction catalysed:
- hygromycin B + ATP = 7''-O-phosphohygromycin B + ADP + H(+)
Other names: APH(7''); hygromycin-B kinase; hygromycin B phosphotransferase
Comments:
- Phosphorylates the antibiotics hygromycin B, 1-N-hygromycin B and destomycin, but not hygromycin B2, at the 7''-hydroxy group in the destomic acid ring.
Class: Transferases (EC 2.-.-.-) > Transferring phosphorus-containing groups (EC 2.7.-.-) > Phosphotransferases with an alcohol group as acceptor (EC 2.7.1.-)
Rhea reactions: hygromycin B + ATP = 7''-O-phosphohygromycin B + ADP + H(+) (RHEA:23388)

Swiss-Prot proteins (1 in 1 organisms):
- Streptomyces hygroscopicus: hyg (P09979)
